# Sucrase-isomaltase, intestinal (SI, UniProt P14410)

Organism: Homo sapiens
EC: 3.2.1.48; 3.2.1.10

## Reactions catalysed
Sucrose + Water => D-Fructose + α-D-Glucose
α-D-Glucose + D-Fructose <= Sucrose + Water

## Function
Plays an important role in the final stage of carbohydrate digestion. Isomaltase activity is specific for both alpha-1,4- and alpha-1,6-oligosaccharides.